Curated chemical-gene interactions, Comparative Toxicogenomics Database
Organism: Homo sapiens

Effects on cell and tissue processes:
- the compound results in increased apoptotic DNA fragmentation, in Pancreas, Cell Line, Tumor (PMID 17786181)
- the compound results in increased apoptotic process, in Pancreas, Cell Line, Tumor (PMID 17786181)
- the compound results in decreased cell population proliferation, in Pancreas, Cell Line, Tumor (PMID 17786181)

Compound: beta-D-glucosylisophosphoramide mustard (MeSH C092028)
